Organism: Bacillus subtilis subsp. subtilis str. 168
Source: Abasy Atlas
Method: natural decomposition of the regulatory network into locally independent modules

Genes:
- ftsH: ATP-dependent zinc metalloprotease FtsH
- hprT: hypoxanthine-guanine phosphoribosyltransferase
- tilS: tRNA(ile)-lysidine synthase

Regulatory module: Module M100: purine ribonucleoside salvage
Enriched processes: purine ribonucleoside salvage (GO:0006166, q = 2.1e-02); tRNA modification (GO:0006400, q = 2.9e-02); protein catabolic process (GO:0030163, q = 2.9e-02); sporulation (GO:0043934, q = 2.9e-02)
